Type: protein
Organism: Homo sapiens

Curated causal relations that act on it:
1. IRX1 (Iroquois-class homeodomain protein IRX-1) represses the expression of [this protein] by transcriptional regulation (indirect).
  Evidence (PMID 20440264; Homo sapiens, SGC-7901 cell): We identified a number of target genes by global microarray analysis after IRX1 transfection combined with real-time PCR and chromatin immunoprecipitation assay.  Downregulation of BDKRB2, PHYHIPL, HIST2H2BE, FGF7, PTGER1, NPTX1, EGR1, [this protein], CUGBP2, DKK3 and BPI was confirmed.

Regulated entity: COL9A3
Identifier: Q14050
Protein name: Collagen alpha-3(IX) chain